Organism: Homo sapiens

Regulation collected from pathway and interaction resources:
- Signalling regulators without a cited paper, each activates [this gene product]: WNT2 [Cui2007, Wang]
- AR (Androgen receptor) regulates transcription of [this gene product] [HTRIdb; PMID 20610535]
- ESR1 (Estrogen receptor) induces transcription of [this gene product] [DoRothEA-A, HTRI, HTRIdb, PAZAR, DoRothEA confidence A; PMID 20034404]
- Binding partners, no direction known: MAPK8IP1 [Cui2007, Wang]

Intercellular roles and location: intracellular
NetPath pathways: Notch
SignaLink pathways: Notch

Target: POFUT1
Identifier: Q9H488
Protein name: GDP-fucose protein O-fucosyltransferase 1